RHEA:44480: polyprenyldihydroxybenzoate methyltransferase

Enzyme classification: EC 2.1.1.114, polyprenyldihydroxybenzoate methyltransferase
Equation: 3,4-dihydroxy-5-(all-trans-heptaprenyl)benzoate + S-adenosyl-L-methionine = 4-hydroxy-3-methoxy-5-(all-trans-heptaprenyl)benzoate + S-adenosyl-L-homocysteine + H(+)
Left side:
- 3,4-dihydroxy-5-(all-trans-heptaprenyl)benzoate [3,4-dihydroxy-5-all-trans-heptaprenylbenzoate]: CHEBI:84450; formula C42H61O4, charge -1; SMILES CC(C)=CCC/C(C)=C/CC/C(C)=C/CC/C(C)=C/CC/C(C)=C/CC/C(C)=C/CC/C(C)=C/Cc1cc(C(=O)[O-])cc(O)c1O
- S-adenosyl-L-methionine [S-adenosyl-L-methionine zwitterion]: CHEBI:59789; formula C15H23N6O5S, charge 1; SMILES C[S+](CC[C@H]([NH3+])C(=O)[O-])C[C@H]1O[C@@H](n2cnc3c(N)ncnc32)[C@H](O)[C@@H]1O
Right side:
- 4-hydroxy-3-methoxy-5-(all-trans-heptaprenyl)benzoate [3-methoxy-4-hydroxy-5-all-trans-heptaprenylbenzoate]: CHEBI:84454; formula C43H63O4, charge -1; SMILES COc1cc(C(=O)[O-])cc(C/C=C(\C)CC/C=C(\C)CC/C=C(\C)CC/C=C(\C)CC/C=C(\C)CC/C=C(\C)CCC=C(C)C)c1O
- S-adenosyl-L-homocysteine [S-adenosyl-L-homocysteine zwitterion]: CHEBI:57856; formula C14H20N6O5S, charge 0; SMILES Nc1ncnc2c1ncn2[C@@H]1O[C@H](CSCC[C@H]([NH3+])C(=O)[O-])[C@@H](O)[C@H]1O
- H(+) [hydron]: CHEBI:15378; formula H, charge 1; SMILES [H+]
Reaction SMILES (left to right): CC(C)=CCC/C(C)=C/CC/C(C)=C/CC/C(C)=C/CC/C(C)=C/CC/C(C)=C/CC/C(C)=C/CC1=CC(C(=O)[O-])=CC(O)=C1O.C[S+](CC[C@H]([NH3+])C(=O)[O-])C[C@H]1O[C@@H](N2C=NC3=C2N=CN=C3N)[C@H](O)[C@@H]1O>>COC1=C(O)C(C/C=C(\C)CC/C=C(\C)CC/C=C(\C)CC/C=C(\C)CC/C=C(\C)CC/C=C(\C)CCC=C(C)C)=CC(C(=O)[O-])=C1.NC1=NC=NC2=C1N=CN2[C@@H]1O[C@H](CSCC[C@H]([NH3+])C(=O)[O-])[C@@H](O)[C@H]1O.[H+]
Status: approved, chemically balanced.
Gene Ontology function: GO:0010420 polyprenyldihydroxybenzoate methyltransferase activity
Cross-references: MetaCyc RXN-9287
Specific form of: a 3,4-dihydroxy-5-(all-trans-polyprenyl)benzoate + S-adenosyl-L-methionine = a 4-hydroxy-3-methoxy-5-(all-trans-polyprenyl)benzoate + S-adenosyl-L-homocysteine + H(+) (RHEA:44452)
